Organism: Homo sapiens
EC: 2.7.11.1
Location: Cytoplasm; Golgi apparatus
General function: Involved in protein kinase activity
Specific function: Oxidant stress-activated serine/threonine kinase that may play a role in the response to environmental stress. Targets to the Golgi apparatus where it appears to regulate protein transport events, cell adhesion, and polarity complexes important for cell migration
Domains: Pkinase (PF00069)

Associated metabolites:
Magnesium

Gene Ontology:
Function: protein kinase activity; protein serine/threonine kinase activity; kinase activity; binding; catalytic activity; transferase activity; transferase activity, transferring phosphorus-containing groups; atp binding; adenyl ribonucleotide binding; nucleoside binding; purine nucleoside binding; adenyl nucleotide binding
Process: cellular metabolic process; phosphorus metabolic process; phosphate metabolic process; metabolic process; protein amino acid phosphorylation; phosphorylation

References:
PMID 14702039, PMID 15815621, PMID 15489334, PMID 19369195, PMID 17525332, PMID 17287340, PMID 8887545, PMID 9160885, PMID 15037601

Protein: Serine/threonine-protein kinase 25 (gene STK25, UniProt O00506, HMDBP01437, locus 2q37.3); also called SOK-1, Ste20-like kinase, Ste20/oxidant stress response kinase 1, Sterile 20/oxidant stress-response kinase 1